RHEA:20221: formate--tetrahydrofolate ligase (part 2 of 2)

- Methylobacterium radiotolerans (strain ATCC 27329 / DSM 1819 / JCM 2831 / NBRC 15690 / NCIMB 10815 / 0-1): fhs, Formate--tetrahydrofolate ligase (B1M0D1; by sequence model)
- Methylobacterium sp. (strain 4-46): fhs, Formate--tetrahydrofolate ligase (B0UQF5; by sequence model)
- Methylocella silvestris (strain DSM 15510 / CIP 108128 / LMG 27833 / NCIMB 13906 / BL2): fhs, Formate--tetrahydrofolate ligase (B8EKB9; by sequence model)
- Methylococcus capsulatus (strain ATCC 33009 / NCIMB 11132 / Bath): fhs, Formate--tetrahydrofolate ligase (Q605Q9; by sequence model)
- Methylorubrum extorquens (strain CM4 / NCIMB 13688) (Methylobacterium extorquens): fhs, Formate--tetrahydrofolate ligase (B7L0A5; by sequence model)
- Methylorubrum extorquens (strain PA1) (Methylobacterium extorquens): fhs, Formate--tetrahydrofolate ligase (A9VZT0; by sequence model)
- Methylorubrum populi (strain ATCC BAA-705 / NCIMB 13946 / BJ001) (Methylobacterium populi): fhs, Formate--tetrahydrofolate ligase (B1ZJ88; by sequence model)
- Moorella thermoacetica (strain ATCC 39073 / JCM 9320): fhs, Formate--tetrahydrofolate ligase (Q2RM91; by sequence model)
- Myxococcus xanthus (strain DK1622): fhs, Formate--tetrahydrofolate ligase (Q1DFW5; by sequence model)
- Natranaerobius thermophilus (strain ATCC BAA-1301 / DSM 18059 / JW/NM-WN-LF): fhs, Formate--tetrahydrofolate ligase (B2A3Q6; by sequence model)
- Neisseria gonorrhoeae (strain ATCC 700825 / FA 1090): fhs, Formate--tetrahydrofolate ligase (Q5FAG1; by sequence model)
- Neisseria gonorrhoeae (strain NCCP11945): fhs, Formate--tetrahydrofolate ligase (B4RP08; by sequence model)
- Neisseria meningitidis serogroup A / serotype 4A (strain DSM 15465 / Z2491): fhs, Formate--tetrahydrofolate ligase (Q9JVY8; by sequence model)
- Neisseria meningitidis serogroup B (strain ATCC BAA-335 / MC58): fhs, Formate--tetrahydrofolate ligase (Q9JXY2; by sequence model)
- Neisseria meningitidis serogroup C (strain 053442): fhs, Formate--tetrahydrofolate ligase (A9M1J1; by sequence model)
- Neisseria meningitidis serogroup C / serotype 2a (strain ATCC 700532 / DSM 15464 / FAM18): fhs, Formate--tetrahydrofolate ligase (A1KS57; by sequence model)
- Neomoorella thermoacetica (Clostridium thermoaceticum): fhs, Formate--tetrahydrofolate ligase (P21164; by sequence model)
- Nocardioides sp. (strain ATCC BAA-499 / JS614): fhs, Formate--tetrahydrofolate ligase (A1SQH3; by sequence model)
- Oenococcus oeni (strain ATCC BAA-331 / PSU-1): fhs, Formate--tetrahydrofolate ligase (Q04FS6; by sequence model)
- Paenarthrobacter aurescens (strain TC1): fhs, Formate--tetrahydrofolate ligase (A1R8N9; by sequence model)
- Parabacteroides distasonis (strain ATCC 8503 / DSM 20701 / CIP 104284 / JCM 5825 / NCTC 11152): fhs, Formate--tetrahydrofolate ligase (A6LAR6; by sequence model)
- Paracoccus denitrificans (strain Pd 1222): fhs1, Formate--tetrahydrofolate ligase (A1B1M8; by sequence model)
- Pediococcus pentosaceus (strain ATCC 25745 / CCUG 21536 / LMG 10740 / 183-1w): fhs, Formate--tetrahydrofolate ligase (Q03FM6; by sequence model)
- Pelagibacter ubique (strain HTCC1062): fhs, Formate--tetrahydrofolate ligase (Q4FL49; by sequence model)
- Peptoclostridium acidaminophilum (Eubacterium acidaminophilum): fhs, Formate--tetrahydrofolate ligase (Q5XZD9; by sequence model)
- Petrotoga mobilis (strain DSM 10674 / SJ95): fhs, Formate--tetrahydrofolate ligase (A9BIV8; by sequence model)
- Phocaeicola vulgatus (strain ATCC 8482 / DSM 1447 / JCM 5826 / CCUG 4940 / NBRC 14291 / NCTC 11154) (Bacteroides vulgatus): fhs, Formate--tetrahydrofolate ligase (A6L4P0; by sequence model)
- Photobacterium profundum (strain SS9): fhs, Formate--tetrahydrofolate ligase (Q6LNJ0; by sequence model)
- Picrophilus torridus (strain ATCC 700027 / DSM 9790 / JCM 10055 / NBRC 100828 / KAW 2/3): fhs, Formate--tetrahydrofolate ligase (Q6KZM3; by sequence model)
- Pongo abelii (Sumatran orangutan) (Pongo pygmaeus abelii): MTHFD1, C-1-tetrahydrofolate synthase, cytoplasmic (Q5R8P0; by similarity)
- Porphyromonas gingivalis (strain ATCC BAA-308 / W83): fhs, Formate--tetrahydrofolate ligase (Q7MUZ8; by sequence model)
- Proteus mirabilis (strain HI4320): fhs, Formate--tetrahydrofolate ligase (B4ET09; by sequence model)
- Pseudothermotoga lettingae (strain ATCC BAA-301 / DSM 14385 / NBRC 107922 / TMO) (Thermotoga lettingae): fhs, Formate--tetrahydrofolate ligase (A8F7D5; by sequence model)
- Psychrobacter sp. (strain PRwf-1): fhs, Formate--tetrahydrofolate ligase (A5WI04; by sequence model)
- Rattus norvegicus (Rat): Mthfd1, C-1-tetrahydrofolate synthase, cytoplasmic (P27653; by similarity)
- Renibacterium salmoninarum (strain ATCC 33209 / DSM 20767 / JCM 11484 / NBRC 15589 / NCIMB 2235): fhs, Formate--tetrahydrofolate ligase (A9WMW3; by sequence model)
- Rhizobium etli (strain ATCC 51251 / DSM 11541 / JCM 21823 / NBRC 15573 / CFN 42): fhs, Formate--tetrahydrofolate ligase (Q2K5P2; by sequence model)
- Rhizobium etli (strain CIAT 652): fhs, Formate--tetrahydrofolate ligase (B3PV59; by sequence model)
- Rhizobium johnstonii (strain DSM 114642 / LMG 32736 / 3841) (Rhizobium leguminosarum bv. viciae): fhs, Formate--tetrahydrofolate ligase (Q1MDG4; by sequence model)
- Rhizobium leguminosarum bv. trifolii (strain WSM2304): fhs, Formate--tetrahydrofolate ligase (B5ZYA2; by sequence model)
- Rhizobium meliloti (strain 1021) (Ensifer meliloti) (Sinorhizobium meliloti): fhs, Formate--tetrahydrofolate ligase (Q92N42; by sequence model)
- Rhizobium rhizogenes (strain K84 / ATCC BAA-868) (Agrobacterium radiobacter): fhs, Formate--tetrahydrofolate ligase (B9J7E8; by sequence model)
- Roseiflexus castenholzii (strain DSM 13941 / HLO8): fhs, Formate--tetrahydrofolate ligase (A7NGQ9; by sequence model)
- Roseiflexus sp. (strain RS-1): fhs, Formate--tetrahydrofolate ligase (A5UPV2; by sequence model)
- Roseobacter denitrificans (strain ATCC 33942 / OCh 114) (Erythrobacter sp. (strain OCh 114)) (Roseobacter denitrificans): fhs, Formate--tetrahydrofolate ligase (Q160C2; by sequence model)
- Rubrobacter xylanophilus (strain DSM 9941 / JCM 11954 / NBRC 16129 / PRD-1): fhs3, Formate--tetrahydrofolate ligase 3 (Q1AT39; by sequence model); fhs2, Formate--tetrahydrofolate ligase 2 (Q1AVP8; by sequence model); fhs1, Formate--tetrahydrofolate ligase 1 (Q1AXZ4; by sequence model)
- Ruegeria pomeroyi (strain ATCC 700808 / DSM 15171 / DSS-3) (Silicibacter pomeroyi): fhs1, Formate--tetrahydrofolate ligase (Q5LNV0; by sequence model)
- Ruegeria sp. (strain TM1040) (Silicibacter sp.): fhs, Formate--tetrahydrofolate ligase (Q1GE26; by sequence model)
- Ruminiclostridium cellulolyticum (strain ATCC 35319 / DSM 5812 / JCM 6584 / H10) (Clostridium cellulolyticum): fhs, Formate--tetrahydrofolate ligase (B8I3S9; by sequence model)
- Saccharopolyspora erythraea (strain ATCC 11635 / DSM 40517 / JCM 4748 / NBRC 13426 / NCIMB 8594 / NRRL 2338): fhs, Formate--tetrahydrofolate ligase (A4FL80; by sequence model)
- Schizosaccharomyces pombe (strain 972 / ATCC 24843) (Fission yeast): ade9, C-1-tetrahydrofolate synthase, mitochondrial (O43007; by similarity); SPBC839.16, C-1-tetrahydrofolate synthase, cytoplasmic (Q8WZJ7)
- Shewanella amazonensis (strain ATCC BAA-1098 / SB2B): fhs, Formate--tetrahydrofolate ligase (A1SAE2; by sequence model)
- Shewanella baltica (strain OS155 / ATCC BAA-1091): fhs, Formate--tetrahydrofolate ligase (A3CZY6; by sequence model)
- Shewanella baltica (strain OS185): fhs, Formate--tetrahydrofolate ligase (A6WSY9; by sequence model)
- Shewanella baltica (strain OS195): fhs, Formate--tetrahydrofolate ligase (A9L3Z6; by sequence model)
- Shewanella baltica (strain OS223): fhs, Formate--tetrahydrofolate ligase (B8ECE1; by sequence model)
- Shewanella halifaxensis (strain HAW-EB4): fhs, Formate--tetrahydrofolate ligase (B0TVP3; by sequence model)
- Shewanella loihica (strain ATCC BAA-1088 / PV-4): fhs, Formate--tetrahydrofolate ligase (A3QA17; by sequence model)
- Shewanella oneidensis (strain ATCC 700550 / JCM 31522 / CIP 106686 / LMG 19005 / NCIMB 14063 / MR-1): fhs, Formate--tetrahydrofolate ligase (Q8EJA7; by sequence model)
- Shewanella pealeana (strain ATCC 700345 / ANG-SQ1): fhs, Formate--tetrahydrofolate ligase (A8H8Z4; by sequence model)
- Shewanella piezotolerans (strain WP3 / JCM 13877): fhs, Formate--tetrahydrofolate ligase (B8CI99; by sequence model)
- Shewanella putrefaciens (strain CN-32 / ATCC BAA-453): fhs, Formate--tetrahydrofolate ligase (A4YAP3; by sequence model)
- Shewanella sediminis (strain HAW-EB3): fhs, Formate--tetrahydrofolate ligase (A8FQV1; by sequence model)
- Shewanella sp. (strain ANA-3): fhs, Formate--tetrahydrofolate ligase (A0KSN0; by sequence model)
- Shewanella sp. (strain MR-4): fhs, Formate--tetrahydrofolate ligase (Q0HMS6; by sequence model)
- Shewanella sp. (strain MR-7): fhs, Formate--tetrahydrofolate ligase (Q0HR05; by sequence model)
- Shewanella sp. (strain W3-18-1): fhs, Formate--tetrahydrofolate ligase (A1RFN3; by sequence model)
- Shewanella woodyi (strain ATCC 51908 / MS32): fhs, Formate--tetrahydrofolate ligase (B1KJC0; by sequence model)
- Sinorhizobium fredii (strain NBRC 101917 / NGR234): fhs, Formate--tetrahydrofolate ligase (C3MFQ8; by sequence model)
- Sinorhizobium medicae (strain WSM419) (Ensifer medicae): fhs, Formate--tetrahydrofolate ligase (A6UBV0; by sequence model)
- Sphingobium sp. (strain NBRC 103272 / SYK-6): fhs, Formate--tetrahydrofolate ligase (O66164; by sequence model)
- Spinacia oleracea (Spinach): Formate--tetrahydrofolate ligase (P28723)
- Spodoptera frugiperda (Fall armyworm): C-1-tetrahydrofolate synthase, cytoplasmic (Q27772)
- Staphylococcus aureus (strain COL): fhs, Formate--tetrahydrofolate ligase (Q5HF42; by sequence model)
- Staphylococcus aureus (strain JH1): fhs, Formate--tetrahydrofolate ligase (A6U2J8; by sequence model)
- Staphylococcus aureus (strain JH9): fhs, Formate--tetrahydrofolate ligase (A5ITQ4; by sequence model)
- Staphylococcus aureus (strain MRSA252): fhs, Formate--tetrahydrofolate ligase (Q6GFX6; by sequence model)
- Staphylococcus aureus (strain MSSA476): fhs, Formate--tetrahydrofolate ligase (Q6G8J5; by sequence model)
- Staphylococcus aureus (strain MW2): fhs, Formate--tetrahydrofolate ligase (Q8NW37; by sequence model)
- Staphylococcus aureus (strain Mu3 / ATCC 700698): fhs, Formate--tetrahydrofolate ligase (A7X3G5; by sequence model)
- Staphylococcus aureus (strain Mu50 / ATCC 700699): fhs, Formate--tetrahydrofolate ligase (Q99TD2; by sequence model)
- Staphylococcus aureus (strain N315): fhs, Formate--tetrahydrofolate ligase (Q7A535; by sequence model)
- Staphylococcus aureus (strain NCTC 8325 / PS 47): fhs, Formate--tetrahydrofolate ligase (Q2G296; by sequence model)
- Staphylococcus aureus (strain Newman): fhs, Formate--tetrahydrofolate ligase (A6QHR5; by sequence model)
- Staphylococcus aureus (strain USA300 / TCH1516): fhs, Formate--tetrahydrofolate ligase (A8Z2Q0; by sequence model)
- Staphylococcus aureus (strain USA300): fhs, Formate--tetrahydrofolate ligase (Q2FG06; by sequence model)
- Staphylococcus aureus (strain bovine RF122 / ET3-1): fhs, Formate--tetrahydrofolate ligase (Q2YTF6; by sequence model)
- Staphylococcus carnosus (strain TM300): fhs, Formate--tetrahydrofolate ligase (B9DN77; by sequence model)
- Staphylococcus epidermidis (strain ATCC 12228 / FDA PCI 1200): fhs, Formate--tetrahydrofolate ligase (Q8CNV9; by sequence model)
- Staphylococcus epidermidis (strain ATCC 35984 / DSM 28319 / BCRC 17069 / CCUG 31568 / BM 3577 / RP62A): fhs, Formate--tetrahydrofolate ligase (Q5HNH4; by sequence model)
- Staphylococcus haemolyticus (strain JCSC1435): fhs, Formate--tetrahydrofolate ligase (Q4L776; by sequence model)
- Streptococcus agalactiae serotype III (strain NEM316): fhs, Formate--tetrahydrofolate ligase (Q8E5E3; by sequence model)
- Streptococcus agalactiae serotype Ia (strain ATCC 27591 / A909 / CDC SS700): fhs, Formate--tetrahydrofolate ligase (Q3K138; by sequence model)
- Streptococcus agalactiae serotype V (strain ATCC BAA-611 / 2603 V/R): fhs, Formate--tetrahydrofolate ligase (Q8DZP5; by sequence model)
- Streptococcus equi subsp. equi (strain 4047): fhs, Formate--tetrahydrofolate ligase (C0M9N3; by sequence model)
- Streptococcus equi subsp. zooepidemicus (strain H70): fhs, Formate--tetrahydrofolate ligase (C0MFU5; by sequence model)
- Streptococcus equi subsp. zooepidemicus (strain MGCS10565): fhs, Formate--tetrahydrofolate ligase (B4U2T6; by sequence model)
- Streptococcus mutans serotype c (strain ATCC 700610 / UA159): fhs, Formate--tetrahydrofolate ligase (Q59925; by sequence model)
- Streptococcus pneumoniae (strain 70585): fhs, Formate--tetrahydrofolate ligase (C1C7J4; by sequence model)
- Streptococcus pneumoniae (strain ATCC 700669 / Spain 23F-1): fhs, Formate--tetrahydrofolate ligase (B8ZJQ0; by sequence model)
- Streptococcus pneumoniae (strain ATCC BAA-255 / R6): fhs, Formate--tetrahydrofolate ligase (Q8DPL5; by sequence model)
- Streptococcus pneumoniae (strain CGSP14): fhs, Formate--tetrahydrofolate ligase (B2IPQ3; by sequence model)
- Streptococcus pneumoniae (strain Hungary19A-6): fhs, Formate--tetrahydrofolate ligase (B1IC26; by sequence model)
- Streptococcus pneumoniae (strain JJA): fhs, Formate--tetrahydrofolate ligase (C1CEI6; by sequence model)
- Streptococcus pneumoniae (strain P1031): fhs, Formate--tetrahydrofolate ligase (C1CKW9; by sequence model)
- Streptococcus pneumoniae (strain Taiwan19F-14): fhs, Formate--tetrahydrofolate ligase (C1CR74; by sequence model)
- Streptococcus pneumoniae serotype 19F (strain G54): fhs, Formate--tetrahydrofolate ligase (B5E4W4; by sequence model)
- Streptococcus pneumoniae serotype 2 (strain D39 / NCTC 7466): fhs, Formate--tetrahydrofolate ligase (Q04K90; by sequence model)
- Streptococcus pneumoniae serotype 4 (strain ATCC BAA-334 / TIGR4): fhs, Formate--tetrahydrofolate ligase (Q97QI2; by sequence model)
- Streptococcus pyogenes serotype M1: fhs2, Formate--tetrahydrofolate ligase 2 (Q99XR2; by sequence model); fhs1, Formate--tetrahydrofolate ligase 1 (Q99ZI9; by sequence model)
- Streptococcus pyogenes serotype M12 (strain MGAS2096): fhs2, Formate--tetrahydrofolate ligase 2 (Q1J9F2; by sequence model); fhs1, Formate--tetrahydrofolate ligase 1 (Q1JBM0; by sequence model)
- Streptococcus pyogenes serotype M12 (strain MGAS9429): fhs2, Formate--tetrahydrofolate ligase 2 (Q1JJK1; by sequence model); fhs1, Formate--tetrahydrofolate ligase 1 (Q1JLK2; by sequence model)
- Streptococcus pyogenes serotype M18 (strain MGAS8232): fhs2, Formate--tetrahydrofolate ligase 2 (Q8NZ49; by sequence model); fhs1, Formate--tetrahydrofolate ligase 1 (Q8P0X5; by sequence model)
- Streptococcus pyogenes serotype M2 (strain MGAS10270): fhs2, Formate--tetrahydrofolate ligase 2 (Q1JEK4; by sequence model); fhs1, Formate--tetrahydrofolate ligase 1 (Q1JGN8; by sequence model)
- Streptococcus pyogenes serotype M28 (strain MGAS6180): fhs2, Formate--tetrahydrofolate ligase 2 (Q48QZ2; by sequence model); fhs1, Formate--tetrahydrofolate ligase 1 (Q48TE8; by sequence model)
- Streptococcus pyogenes serotype M3 (strain ATCC BAA-595 / MGAS315): fhs1, Formate--tetrahydrofolate ligase 1 (P0DF90; by sequence model); fhs2, Formate--tetrahydrofolate ligase 2 (P0DF92; by sequence model)
- Streptococcus pyogenes serotype M3 (strain SSI-1): fhs1, Formate--tetrahydrofolate ligase 1 (P0DF91; by sequence model); fhs2, Formate--tetrahydrofolate ligase 2 (P0DF93; by sequence model)
- Streptococcus pyogenes serotype M4 (strain MGAS10750): fhs2, Formate--tetrahydrofolate ligase 2 (Q1J4C0; by sequence model); fhs1, Formate--tetrahydrofolate ligase 1 (Q1J6F7; by sequence model)
- Streptococcus pyogenes serotype M5 (strain Manfredo): fhs1, Formate--tetrahydrofolate ligase 1 (A2REC4; by sequence model); fhs2, Formate--tetrahydrofolate ligase 2 (A2RGS2; by sequence model)
- Streptococcus pyogenes serotype M6 (strain ATCC BAA-946 / MGAS10394): fhs2, Formate--tetrahydrofolate ligase 2 (Q5X9K7; by sequence model); fhs1, Formate--tetrahydrofolate ligase 1 (Q5XC12)
- Streptococcus sanguinis (strain SK36): fhs1, Formate--tetrahydrofolate ligase 1 (A3CL27; by sequence model); fhs2, Formate--tetrahydrofolate ligase 2 (A3CN49; by sequence model)
- Streptococcus suis (strain 05ZYH33): fhs, Formate--tetrahydrofolate ligase (A4VU67; by sequence model)
- Streptococcus suis (strain 98HAH33): fhs, Formate--tetrahydrofolate ligase (A4W0G0; by sequence model)
- Streptococcus thermophilus (strain ATCC BAA-250 / LMG 18311): fhs, Formate--tetrahydrofolate ligase (Q5M4U2; by sequence model)
- Streptococcus thermophilus (strain ATCC BAA-491 / LMD-9): fhs, Formate--tetrahydrofolate ligase (Q03L41; by sequence model)
- Streptococcus thermophilus (strain CNRZ 1066): fhs, Formate--tetrahydrofolate ligase (Q5M083; by sequence model)
- Streptococcus uberis (strain ATCC BAA-854 / 0140J): fhs, Formate--tetrahydrofolate ligase (B9DS83; by sequence model)
- Symbiobacterium thermophilum (strain DSM 24528 / JCM 14929 / IAM 14863 / T): fhs, Formate--tetrahydrofolate ligase (Q67JH9; by sequence model)
- Syntrophobacter fumaroxidans (strain DSM 10017 / MPOB): fhs, Formate--tetrahydrofolate ligase (A0LLR3; by sequence model)
- Syntrophomonas wolfei subsp. wolfei (strain DSM 2245B / Goettingen): fhs, Formate--tetrahydrofolate ligase (Q0AX38; by sequence model)
- Syntrophus aciditrophicus (strain SB): fhs, Formate--tetrahydrofolate ligase (Q2LU82; by sequence model)
- Thermoanaerobacter pseudethanolicus (strain ATCC 33223 / 39E) (Clostridium thermohydrosulfuricum): fhs, Formate--tetrahydrofolate ligase (B0KC36; by sequence model)
- Thermoanaerobacter sp. (strain X514): fhs, Formate--tetrahydrofolate ligase (B0K5A5; by sequence model)
- Thermodesulfovibrio yellowstonii (strain ATCC 51303 / DSM 11347 / YP87): fhs, Formate--tetrahydrofolate ligase (B5YJE1; by sequence model)
- Thermoplasma acidophilum (strain ATCC 25905 / DSM 1728 / JCM 9062 / NBRC 15155 / AMRC-C165): fhs, Formate--tetrahydrofolate ligase (Q9HI67; by sequence model)
- Thermoplasma volcanium (strain ATCC 51530 / DSM 4299 / JCM 9571 / NBRC 15438 / GSS1): fhs, Formate--tetrahydrofolate ligase (Q97CL3; by sequence model)
- Thermosipho africanus (strain TCF52B): fhs, Formate--tetrahydrofolate ligase (B7IG29; by sequence model)
- Thermosipho melanesiensis (strain DSM 12029 / CIP 104789 / BI429): fhs, Formate--tetrahydrofolate ligase (A6LJS5; by sequence model)
- Thermotoga maritima (strain ATCC 43589 / DSM 3109 / JCM 10099 / NBRC 100826 / MSB8): fhs, Formate--tetrahydrofolate ligase (Q9X287; by sequence model)
- Thermotoga petrophila (strain ATCC BAA-488 / DSM 13995 / JCM 10881 / RKU-1): fhs, Formate--tetrahydrofolate ligase (A5ILJ8; by sequence model)
- Thermotoga sp. (strain RQ2): fhs, Formate--tetrahydrofolate ligase (B1LAQ7; by sequence model)
- Thermus thermophilus (strain ATCC BAA-163 / DSM 7039 / HB27): fhs, Formate--tetrahydrofolate ligase (Q72GY9; by sequence model)
- Treponema denticola (strain ATCC 35405 / DSM 14222 / CIP 103919 / JCM 8153 / KCTC 15104): fhs, Formate--tetrahydrofolate ligase (Q73RR6; by sequence model)
- Ureaplasma parvum serovar 3 (strain ATCC 700970): fhs, Formate--tetrahydrofolate ligase (Q9PQS1; by sequence model)
- Vibrio atlanticus (strain LGP32) (Vibrio splendidus (strain Mel32)): fhs, Formate--tetrahydrofolate ligase (B7VSJ2; by sequence model)
- Vibrio campbellii (strain ATCC BAA-1116): fhs, Formate--tetrahydrofolate ligase (A7N5E9; by sequence model)
- Vibrio cholerae serotype O1 (strain ATCC 39315 / El Tor Inaba N16961): fhs, Formate--tetrahydrofolate ligase (Q9KLX7; by sequence model)
- Vibrio parahaemolyticus serotype O3:K6 (strain RIMD 2210633): fhs, Formate--tetrahydrofolate ligase (Q87HX2; by sequence model)
- Vibrio vulnificus (strain CMCP6): fhs, Formate--tetrahydrofolate ligase (Q8D7D8; by sequence model)
- Vibrio vulnificus (strain YJ016): fhs, Formate--tetrahydrofolate ligase (Q7MEE8; by sequence model)
- Yersinia enterocolitica serotype O:8 / biotype 1B (strain NCTC 13174 / 8081): fhs, Formate--tetrahydrofolate ligase (A1JMA3; by sequence model)
- Zymomonas mobilis subsp. mobilis (strain ATCC 31821 / ZM4 / CP4): fhs, Formate--tetrahydrofolate ligase (Q5NQC7; by sequence model)

Literature: PMID:13654413, PMID:14489619, PMID:13789141
